Drug: Ivosidenib (JAN/USAN/INN)
KEGG drug D11090
Also called: Tibsovo (TN)

Properties:
  Formula: C28H22ClF3N6O3
  Exact mass: 582.1394
  Mol weight: 582.96

Efficacy:
  Antineoplastic, Isocitrate dehydrogenase 1 inhibitor

Diseases:
  Acute myeloid leukemia (susceptible IDH1 mutation)
  myelodysplastic syndrome (susceptible IDH1 mutation)
  Cholangiocarcinoma (susceptible IDH1 mutation)

Targets:
  IDH1* [HSA_VAR:3417v1]

Pathways of the targets:
  Citrate cycle (TCA cycle) (hsa00020)
  2-Oxocarboxylic acid metabolism (hsa01210)
  Peroxisome (hsa04146)
  Central carbon metabolism in cancer (hsa05230)

Class:
  Antineoplastic
  DG03328  Isocitrate dehydrogenase inhibitor

Classification:
  Anatomical Therapeutic Chemical (ATC) classification > L ANTINEOPLASTIC AND IMMUNOMODULATING AGENTS > L01 ANTINEOPLASTIC AGENTS > L01X OTHER ANTINEOPLASTIC AGENTS > L01XM Isocitrate dehydrogenase (IDH) inhibitors > L01XM02 Ivosidenib
  USP drug classification > Antineoplastics > Molecular Target Inhibitors > IDH1 Enzyme Inhibitors > Ivosidenib
  Therapeutic category of drugs in Japan > 4  Agents affecting cellular function > 42  Antineoplastics > 429  Miscellaneous > 4291  Other Antitumors
  Drug groups > Antineoplastic > DG03328  Isocitrate dehydrogenase inhibitor
  Target-based classification of drugs > Enzymes > Oxidoreductases (EC1) > Dehydrogenases > IDH1* [HSA_VAR:3417v1]
  New drug approvals in the USA [br08319.html] > New molecular entities and new therapeutic biological products
  New drug approvals in Europe [br08329.html] > European public assessment reports (EPAR) authorised medicine
  New drug approvals in Japan [br08318.html] > Drugs with new active ingredients
  New drug approvals in the USA, Europe and Japan [br08328.html] > Approval dates by FDA, EMA and PMDA
  Pharmacogenomic biomarkers [br08341.html] > Somatic variations in targeted cancer therapies

Comment:
  Treatment of cancer
  Therapeutic category: 4291
  ATC code: L01XM02
  Product: D11090<JP/US>

Cross-references:
  CAS: 1448347-49-6
  PubChem: 376219015
